Candidate Homo sapiens genes, from OCR of the figure and alias matching: ALDH3B1, ALDH9A1, ALDH3A2, ALDH5A1, ALDH1A2, CYP2E1, ALDH7A1, ADH5, ADH7, ADHFE1, ADH4, ALDH1A3, ALDH3A1, ADH1B, ADH1C, ADH6, ADH1A, ALDH1A1, ALDH2

Caption: Pathways involved in alcohol metabolism. In the major metabolic pathway (A) ethanol is oxidized into acetaldehyde. This oxidative process is facilitated by alcohol dehydrogenase (ADH), which is present in high concentration in the cytosol of hepatocytes. In this second step, acetaldehyde enters the mitochondria where it is oxidized into acetate and water. This process is facilitated by mitochondrial aldehyde dehydrogenase (ALDH). For both steps, nicotinamide adenine dinucleotide (NAD+) is essential to provide the necessary energy for the conversion, which becomes available when NAD+ is converted into NADH + H+. A second major pathway for alcohol breakdown, especially active in subjects who chronically drink alcohol, is the microsomal ethanol oxidizing system (MEOS, see (B)). The reaction is catalyzed by CYP2E1 and requires nicotinamide adenine dinucleotide phosphate (NADP+) instead of NAD+ to convert ethanol into acetaldehyde.
Paper: Dietary Nutrient Intake, Alcohol Metabolism, and Hangover Severity. Joris C. Verster, et al. J Clin Med. 2019 Sep;8(9):1316. PMC6780234, Figure 1
Pathway figure: Pathways involved in alcohol metabolism
